Binding of (ant)agonist to peroxisome proliferator–activated receptor alpha leads to Altered, cholesterol metabolism
Key event relationship 3188, AOP-Wiki
Upstream event: Binding of (ant)agonist to peroxisome proliferator–activated receptor alpha
Downstream event: Altered, cholesterol metabolism

Part of:
- Reduced oligodendrocyte differentiation during neurodevelopment leading to impaired learning and memory (AOP 525)